mmu-miR-365-3p
Mus musculus, miRTarBase

Content: experimentally tested microRNA to target interactions; genes are those of the organism named

Repressed targets with strong evidence (1):
- Kcnh2 (potassium voltage-gated channel, subfamily H (eag-related), member 2): Immunofluorescence, Luciferase reporter assay, qRT-PCR, Western blot; PMID 26937014

Weak evidence from HITS-CLIP, PMID 21258322 (2):
- Vldlr (very low density lipoprotein receptor)
- Drgx (dorsal root ganglia homeobox)

Weak evidence from HITS-CLIP, PMID 23142080 (3):
- Cpd (carboxypeptidase D)
- Mfsd6 (major facilitator superfamily domain containing 6)
- Nwd2 (NACHT and WD repeat domain containing 2)

Weak evidence from HITS-CLIP, PMID 25083871 (1):
Pten
